Reaction: 3,4-dihydroxybenzoate (MNXM1137687) = 3,4,6-trihydroxy-cis-cinnamate (MNXM481963)
Not balanced or not checked.
Compounds:
- 3,4-dihydroxybenzoate (MNXM1137687; chebi:36241), C7H5O4, charge -1, SMILES O=C([O-])C1=CC(O)=C(O)C=C1
- 3,4,6-trihydroxy-cis-cinnamate (MNXM481963; seedM:cpd25046), C9H7O5, charge -1, SMILES O=C([O-])/C=C\C1=CC(O)=C(O)C=C1O

The same reaction in each source database:
- ModelSEED: 3,4,6-trihydroxy-cis-cinnamate = Protocatechuate

Names: RXN-9043.c

Source identifiers: ModelSEED rxn28420
MetaNetX MNXR178284
